LPS lipid A biosynthesis in Helicobacter pylori (strain HPAG1)

Class: Bacterial outer membrane biogenesis

Member: Bifunctional protein GlmU, gene glmU (HPAG1_0667), UniProt Q1CTI8, EC 2.7.7.23, 2.3.1.157
  alpha-D-glucosamine 1-phosphate + acetyl-CoA = N-acetyl-alpha-D-glucosamine 1-phosphate + CoA + H(+) [RHEA:13725]
  N-acetyl-alpha-D-glucosamine 1-phosphate + UTP + H(+) = UDP-N-acetyl-alpha-D-glucosamine + diphosphate [RHEA:13509]
  Cofactors: Mg(2+)
  Location: Cytoplasm
  Evidence for the pathway: by sequence model
Member: Lipid-A-disaccharide synthase, gene lpxB (HPAG1_0850), UniProt Q1CT05, EC 2.4.1.182
  a lipid X + a UDP-2-N,3-O-bis[(3R)-3-hydroxyacyl]-alpha-D-glucosamine = a lipid A disaccharide + UDP + H(+) [RHEA:67828]
  Function: Condensation of UDP-2,3-diacylglucosamine and 2,3-diacylglucosamine-1-phosphate to form lipid A disaccharide, a precursor of lipid A, a phosphorylated glycolipid that anchors the lipopolysaccharide to the outer membrane of the cell.
  Evidence for the pathway: by sequence model
Member: UDP-3-O-acylglucosamine N-acyltransferase, gene lpxD (HPAG1_0190), UniProt Q1CUW5, EC 2.3.1.191
  a UDP-3-O-[(3R)-3-hydroxyacyl]-alpha-D-glucosamine + a (3R)-hydroxyacyl-[ACP] = a UDP-2-N,3-O-bis[(3R)-3-hydroxyacyl]-alpha-D-glucosamine + holo-[ACP] + H(+) [RHEA:53836]
  Evidence for the pathway: by sequence model
